Possible Homo sapiens genes, matched automatically to the figure's text: SRC, BCL2, EGFR, STAT3, EGF, CXCL8

Caption: FPR on glioblastoma cells is activated by agonists released by necrotic tumor cells. The signaling cascade coupled to FPR in tumor cells activates PI3 kinase, MAPKs, PLC, PLD, Akt/Bcl2 and transcription factors such as NFκB, STAT3 and HIF-1α, to enhance cell chemotaxis, growth and release of angiogenic factors. The FPR function in glioblastoma cells is partially mediated by EGFR through a Src-kinase dependent transactivation pathway.
Paper: Receptor “hijacking” by malignant glioma cells: a tactic for tumor progression. Jian Huang, et al. Cancer Lett. ;267(2):254-261. PMC4191659, Figure 2
Pathway figure: Receptor “hijacking” by malignant glioma cells: a tactic for tumor progression
